Organism: Staphylococcus aureus (strain MSSA476)

Sub-pathway: carbamoyl phosphate from L-arginine
Step 1 of 2: Arginine deiminase, gene arcA (SAS2521), UniProt Q6G639, EC 3.5.3.6
  L-arginine + H2O = L-citrulline + NH4(+) [RHEA:19597]
  Location: Cytoplasm
  Evidence for the pathway: by sequence model
Step 2 of 2: Ornithine carbamoyltransferase, catabolic, gene arcB (SAS2520), UniProt Q6G640, EC 2.1.3.3
  carbamoyl phosphate + L-ornithine = L-citrulline + phosphate + H(+) [RHEA:19513]
  Location: Cytoplasm
  Function: Reversibly catalyzes the transfer of the carbamoyl group from carbamoyl phosphate (CP) to the N(epsilon) atom of ornithine (ORN) to produce L-citrulline.
  Evidence for the pathway: by sequence model

Pathway: L-arginine degradation via ADI pathway (amino-acid degradation) in Staphylococcus aureus (strain MSSA476).
